Efmoroctocog alfa (INN)
KEGG drug D10830
Also called: Elocta (TN)

[Properties]
* Type: Peptide
* Sequence: (Heavy chain) ATRRYYLGAV ELSWDYMQSD LGELPVDARF PPRVPKSFPF NTSVVYKKTL FVEFTDHLFN IAKPRPPWMG LLGPTIQAEV YDTVVITLKN MASHPVSLHA VGVSYWKASE GAEYDDQTSQ REKEDDKVFP GGSHTYVWQV LKENGPMASD PLCLTYSYLS HVDLVKDLNS GLIGALLVCR EGSLAKEKTQ TLHKFILLFA VFDEGKSWHS ETKNSLMQDR DAASARAWPK MHTVNGYVNR SLPGLIGCHR KSVYWHVIGM GTTPEVHSIF LEGHTFLVRN HRQASLEISP ITFLTAQTLL MDLGQFLLFC HISSHQHDGM EAYVKVDSCP EEPQLRMKNN EEAEDYDDDL TDSEMDVVRF DDDNSPSFIQ IRSVAKKHPK TWVHYIAAEE EDWDYAPLVL APDDRSYKSQ YLNNGPQRIG RKYKKVRFMA YTDETFKTRE AIQHESGILG PLLYGEVGDT LLIIFKNQAS RPYNIYPHGI TDVRPLYSRR LPKGVKHLKD FPILPGEIFK YKWTVTVEDG PTKSDPRCLT RYYSSFVNME RDLASGLIGP LLICYKESVD QRGNQIMSDK RNVILFSVFD ENRSWYLTEN IQRFLPNPAG VQLEDPEFQA SNIMHSINGY VFDSLQLSVC LHEVAYWYIL SIGAQTDFLS VFFSGYTFKH KMVYEDTLTL FPFSGETVFM SMENPGLWIL GCHNSDFRNR GMTALLKVSS CDKNTGDYYE DSYEDISAYL LSKNNAIEPR SFSQNPPVLK RHQREITRTT LQSDQEEIDY DDTISVEMKK EDFDIYDEDE NQSPRSFQKK TRHYFIAAVE RLWDYGMSSS PHVLRNRAQS GSVPQFKKVV FQEFTDGSFT QPLYRGELNE HLGLLGPYIR AEVEDNIMVT FRNQASRPYS FYSSLISYEE DQRQGAEPRK NFVKPNETKT YFWKVQHHMA PTKDEFDCKA WAYFSDVDLE KDVHSGLIGP LLVCHTNTLN PAHGRQVTVQ EFALFFTIFD ETKSWYFTEN MERNCRAPCN IQMEDPTFKE NYRFHAINGY IMDTLPGLVM AQDQRIRWYL LSMGSNENIH SIHFSGHVFT VRKKEEYKMA LYNLYPGVFE TVEMLPSKAG IWRVECLIGE HLHAGMSTLF LVYSNKCQTP LGMASGHIRD FQITASGQYG QWAPKLARLH YSGSINAWST KEPFSWIKVD LLAPMIIHGI KTQGARQKFS SLYISQFIIM YSLDGKKWQT YRGNSTGTLM VFFGNVDSSG IKHNIFNPPI IARYIRLHPT HYSIRSTLRM ELMGCDLNSC SMPLGMESKA ISDAQITASS YFTNMFATWS PSKARLHLQG RSNAWRPQVN NPKEWLQVDF QKTMKVTGVT TQGVKSLLTS MYVKEFLISS SQDGHQWTLF FQNGKVKVFQ GNQDSFTPVV NSLDPPLLTR YLRIHPQSWV HQIALRMEVL GCEAQDLYDK THTCPPCPAP ELLGGPSVFL FPPKPKDTLM ISRTPEVTCV VVDVSHEDPE VKFNWYVDGV EVHNAKTKPR EEQYNSTYRV VSVLTVLHQD WLNGKEYKCK VSNKALPAPI EKTISKAKGQ PREPQVYTLP PSRDELTKNQ VSLTCLVKGF YPSDIAVEWE SNGQPENNYK TTPPVLDSDG SFFLYSKLTV DKSRWQQGNV FSCSVMHEAL HNHYTQKSLS LSPG (Lignt chain) DKTHTCPPCP APELLGGPSV FLFPPKPKDT LMISRTPEVT CVVVDVSHED PEVKFNWYVD GVEVHNAKTK PREEQYNSTY RVVSVLTVLH QDWLNGKEYK CKVSNKALPA PIEKTISKAK GQPREPQVYT LPPSRDELTK NQVSLTCLVK GFYPSDIAVE WESNGQPENN YKTTPPVLDS DGSFFLYSKL TVDKSRWQQG NVFSCSVMHE ALHNHYTQKS LSLSPG (Disulfide bridge: H153-H179, H248-H329, H528-H554, H630-H711, H938-H964, H1005-H1009, H1127-H1275, H1280-H1432, H1444-L6, H1447-L9, H1479-H1539, H1585-H1643, L41-L101, L147-L205)

[Efficacy]
* Bleeding suppressant, Replenisher (coagulation factor)

[Targets]
* F8* [HSA_VAR:2157v1]

[Pathways of the targets]
* Complement and coagulation cascades (hsa04610)

[Networks]
* Coagulation cascade (nt06514)

[Class]
* Blood modifier agent
* DG02016  Hemostatics
* DG02014  Blood coagulation accelerant
* DG02013  Blood coagulation factor

[Classification]
* Anatomical Therapeutic Chemical (ATC) classification > B BLOOD AND BLOOD FORMING ORGANS > B02 ANTIHEMORRHAGICS > B02B VITAMIN K AND OTHER HEMOSTATICS > B02BD Blood coagulation factors > B02BD02 Coagulation factor VIII
* Drug groups > Blood modifier agent > DG02016  Hemostatics > DG02014  Blood coagulation accelerant > DG02013  Blood coagulation factor > DG00170  Blood coagulation factor VIII
* Target-based classification of drugs > Not elsewhere classified > Organismal systems > Complement and coagulation > F8* [HSA_VAR:2157v1]
* New drug approvals in Europe [br08329.html] > European public assessment reports (EPAR) authorised medicine

[Comment]
* Therapeutic area: Hemophilia A
* ATC code: B02BD02
* Chemical structure group: DG00170
* Product (DG00170): D08798<JP> D05409<JP> D10227<JP> D10539<JP> D10758<JP> D10759<JP> D10760<JP> D10771<JP> D10818<JP> D10831<JP> D10842<JP> D12441<JP>

[Cross-references]
* CAS: 1270012-79-7
* PubChem: 319902630
